Reaction: cis-19-cis-37-C58oyl-ACP + S-adenosyl-L-methionine + H2O = cis-37-C59oyl-ACP + S-adenosyl-L-homocysteine
Not balanced or not checked.
Compounds:
- cis-19-cis-37-C58oyl-ACP (MNXM10973; seedM:cpd16914)
- S-adenosyl-L-methionine (MNXM1363767; chebi:59789), C15H23N6O5S, charge 1, SMILES C[S+](CC[C@H]([NH3+])C(=O)[O-])C[C@H]1O[C@@H](N2C=NC3=C2N=CN=C3N)[C@H](O)[C@@H]1O
- H2O (WATER; mnx:WATER), H2O, charge 0, SMILES [H]O[H]
- cis-37-C59oyl-ACP (MNXM11001; seedM:cpd16929)
- S-adenosyl-L-homocysteine (MNXM1102167; chebi:57856), C14H20N6O5S, charge 0, SMILES NC1=NC=NC2=C1N=CN2[C@@H]1O[C@H](CSCC[C@H]([NH3+])C(=O)[O-])[C@@H](O)[C@H]1O

The same reaction in each source database:
- ModelSEED: H2O + S-Adenosyl-L-methionine + cis-19-cis-37-C58oyl-ACP = S-Adenosyl-homocysteine + H+ + cis-37-C59oyl-ACP

Names: methoxylation-1-for-methoxy-meroacid-1; MET3MMER1

Source identifiers: ModelSEED rxn13494
MetaNetX MNXR137536
